RHEA:18393: (R)-3-amino-2-methylpropionate--pyruvate transaminase

Enzyme classification: EC 2.6.1.40, (R)-3-amino-2-methylpropionate--pyruvate transaminase
Equation: (R)-3-amino-2-methylpropanoate + pyruvate = 2-methyl-3-oxopropanoate + L-alanine
Left side:
- (R)-3-amino-2-methylpropanoate [(R)-3-aminoisobutyric acid zwitterion]: CHEBI:57731; formula C4H9NO2, charge 0; SMILES C[C@H](C[NH3+])C(=O)[O-]
- pyruvate: CHEBI:15361; formula C3H3O3, charge -1; SMILES CC(=O)C(=O)[O-]
Right side:
- 2-methyl-3-oxopropanoate: CHEBI:57700; formula C4H5O3, charge -1; SMILES CC(C=O)C(=O)[O-]
- L-alanine [L-alanine zwitterion]: CHEBI:57972; formula C3H7NO2, charge 0; SMILES C[C@H]([NH3+])C(=O)[O-]
Reaction SMILES (left to right): C[C@H](C[NH3+])C(=O)[O-].CC(=O)C(=O)[O-]>>CC(C=O)C(=O)[O-].C[C@H]([NH3+])C(=O)[O-]
Status: approved, chemically balanced.
Gene Ontology function: GO:0047305 (R)-3-amino-2-methylpropionate:pyruvate transaminase activity
Cross-references: Reactome R-HSA-909780.3; MetaCyc 2.6.1.40-RXN; KEGG R02050

Enzymes curated in Swiss-Prot (5 proteins, 5 organisms):
- Homo sapiens (Human): AGXT2, Alanine--glyoxylate aminotransferase 2, mitochondrial (Q9BYV1; physiological direction left-to-right; experimental; PMID:24586340)
- Mus musculus (Mouse): Agxt2, Alanine--glyoxylate aminotransferase 2, mitochondrial (Q3UEG6; physiological direction left-to-right; experimental; PMID:27062388)
- Rattus norvegicus (Rat): Agxt2, Alanine--glyoxylate aminotransferase 2, mitochondrial (Q64565; physiological direction left-to-right; experimental; PMID:10989446, PMID:2393662, PMID:6803844)
- Bos taurus (Bovine): AGXT2, Alanine--glyoxylate aminotransferase 2, mitochondrial (Q17QF0; physiological direction left-to-right; by similarity)
- Pongo abelii (Sumatran orangutan) (Pongo pygmaeus abelii): AGXT2, Alanine--glyoxylate aminotransferase 2, mitochondrial (Q5RFA3; physiological direction left-to-right; by similarity)

Literature: PMID:10989446, PMID:5773299
